MNXR171032: long-chain-fatty acyl-CoA:alpha,alpha-trehalose 2-acyltransferase

Reaction: alpha,alpha-trehalose (MNXM1364185) + a long-chain fatty acyl-CoA (MNXM146118) = CoA (MNXM727276) + a 2-O-(long-chain fatty acyl)-alpha,alpha-trehalose (MNXM742938)
Not balanced or not checked.
Compounds:
- alpha,alpha-trehalose (MNXM1364185; chebi:16551), C12H22O11, charge 0, SMILES OC[C@H]1O[C@H](O[C@H]2O[C@H](CO)[C@@H](O)[C@H](O)[C@H]2O)[C@H](O)[C@@H](O)[C@@H]1O
- a long-chain fatty acyl-CoA (MNXM146118; chebi:83139), C22H31N7O17P3S*, charge -4, SMILES [*]C(=O)SCCNC(=O)CCNC(=O)[C@H](O)C(C)(C)COP(=O)([O-])OP(=O)([O-])OC[C@H]1O[C@@H](N2C=NC3=C2N=CN=C3N)[C@H](O)[C@@H]1OP(=O)([O-])[O-]
- CoA (MNXM727276; chebi:57287), C21H32N7O16P3S, charge -4, SMILES CC(C)(COP(=O)([O-])OP(=O)([O-])OC[C@H]1O[C@@H](N2C=NC3=C2N=CN=C3N)[C@H](O)[C@@H]1OP(=O)([O-])[O-])[C@@H](O)C(=O)NCCC(=O)NCCS
- a 2-O-(long-chain fatty acyl)-alpha,alpha-trehalose (MNXM742938; chebi:142477), C13H21O12*, charge 0, SMILES [*]C(=O)O[C@H]1[C@@H](O[C@H]2O[C@H](CO)[C@@H](O)[C@H](O)[C@H]2O)O[C@H](CO)[C@@H](O)[C@@H]1O
EC numbers: 2.3.1.279 (long-chain-acyl-CoA--trehalose acyltransferase)

The same reaction in each source database:
- KEGG R12287 (long-chain-fatty acyl-CoA:alpha,alpha-trehalose 2-acyltransferase): Long-chain acyl-CoA + alpha,alpha-Trehalose <=> 2-(Long-chain-fatty acyl)-trehalose + CoA
- Rhea 58044: a long-chain fatty acyl-CoA + alpha,alpha-trehalose = a 2-O-(long-chain fatty acyl)-alpha,alpha-trehalose + CoA
